Drug: Aldosterone (INN)
KEGG drug D10528

Properties
  Formula: C21H28O5
  Exact mass: 360.1937
  Mol weight: 360.44

Efficacy
  Sodium reabsorption accelerator, Mineralocorticoid receptor agonist

Targets
  NR3C2 (MR)

Pathways of the targets
  Aldosterone-regulated sodium reabsorption (hsa04960)

Class
  Anti-inflammatory
  DG01955  Corticosteroid

Classification
  Anatomical Therapeutic Chemical (ATC) classification > H SYSTEMIC HORMONAL PREPARATIONS, EXCL. SEX HORMONES AND INSULINS > H02 CORTICOSTEROIDS FOR SYSTEMIC USE > H02A CORTICOSTEROIDS FOR SYSTEMIC USE, PLAIN > H02AA Mineralocorticoids > H02AA01 Aldosterone
  Drug groups > Anti-inflammatory > DG01955  Corticosteroid
  Target-based classification of drugs > Nuclear receptors > Estrogen like receptors > 3-Ketosteroid receptor > NR3C2 (MR)

Comment
  Same as: C01780
  ATC code: H02AA01

Cross-references
  CAS: 52-39-1
  PubChem: 254741490
  PDB-CCD: AS4[PDBj]
